# small nucleolar RNA SNORD1
KEGG ortholog K14869
Symbol: SNORD1, SNR38

[Genes in model organisms]
- Homo sapiens (human): SNORD1A, SNORD1B, SNORD1C
- Mus musculus (house mouse): Snord1b, Snord1c, Snord1a, Gm23741, Gm24253
- Drosophila melanogaster (fruit fly): Dmel_CR32893, Dmel_CR32896, Dmel_CR32901
- Saccharomyces cerevisiae (budding yeast): SNR38
- Arabidopsis thaliana (thale cress): AT3G47348, AT5G58595
- Rattus norvegicus (rat): Snord1c, 120095397
